EC 1.5.1.42: FMN reductase (NADH) (BRENDA)
Synonyms: DszD, flavin reductase, Fred, LuxG, LuxG oxidoreductase, NADH specific FMN reductase, NADH-dependent FMN reductase, NADH-FMN oxidoreductase, NADH-FMN reductase, NADH:flavin oxidoreductase, NADH:FMN oxidoreductase, NADH:FMN oxidoreductase (flavin reductase), NADH:FMN-oxidoreductase
BRENDA pathways: vitamin B12 metabolism
KEGG pathways: Biosynthesis of secondary metabolites; Biosynthesis of type II polyketide products; Riboflavin metabolism
MetaCyc pathways: 5,6-dimethylbenzimidazole biosynthesis I (aerobic); bacterial bioluminescence; dibenzothiophene desulfurization; two-component alkanesulfonate monooxygenase

Protein:
- Vibrio harveyi, Vibrio harveyi No. 392, Rhodococcus erythropolis, Rhodococcus erythropolis IGTS8 (ATCC 53968), Aliivibrio fischeri, Rhodococcus erythropolis IGTS8 / ATCC 53968 [Gerlo 1975, Jablonski 1977, Duane 1975, Kamali 2010, Bezrukikh 2014, Sousa 2016]
- i.e. Chelatobacter heintzii; Aminobacter aminovorans [Uetz 1992]
- A0A1V1W312; Nocardioides sp. PD653 [Ito 2020]
- fre (P43127); Vibrio harveyi [Izumoto 1994]
- luxG (P29237); Photobacterium leiognathi, Photobacterium leiognathi TH1, Photobacterium leiognathi YL [Tinikul 2013, Xuan 2020]
- M4YFG7; Pseudomonas putida, Pseudomonas putida ATCC 17453 [Iwaki 2013]
- Q7DI30; Rhodococcus erythropolis [Ferreira 2017]

Reaction and mechanism:
- FMNH2 + NAD+ = FMN + NADH + H+ (HcbA3 follows a ping-pong bi-bi mechanism for the reduction of flavins); Nocardioides sp. PD653 [Ito 2020]
- FMNH2 + NAD+ = FMN + NADH + H+ (catalytic reaction mechanism with active site Thr residue, hybrid quantum mechanics/molecular mechanics simulation methods, overview); Rhodococcus erythropolis [Sousa 2016]
- FMNH2 + NAD+ = FMN + NADH + H+ (the enzyme exhibits single displacement kinetics); Vibrio harveyi [Jablonski 1977]

Natural substrates and products:
- a transfer of reduced flavin mononucleotide from enzyme LuxG oxidoreductase to luciferase occurs via free diffusion; Photobacterium leiognathi, Photobacterium leiognathi TH1 [Tinikul 2013]
- FMN + NADH + H+ -> FMNH2 + NAD+; Vibrio harveyi, Rhodococcus erythropolis, Rhodococcus erythropolis IGTS8 (ATCC 53968), Photobacterium leiognathi, Photobacterium leiognathi TH1, Nocardioides sp. PD653, Photobacterium leiognathi YL [Gerlo 1975, Duane 1975, Kamali 2010, Tinikul 2013, Ferreira 2017, Ito 2020, Xuan 2020]
- FMN + NADPH + H+ -> FMNH2 + NADP+; Vibrio harveyi [Jablonski 1977]
- FMNH2 + NAD+ <=> FMN + NADH + H+; Aliivibrio fischeri, Rhodococcus erythropolis, Rhodococcus erythropolis IGTS8 / ATCC 53968 [Bezrukikh 2014, Sousa 2016]

Substrates and products:
- HcbA3 is an NADH:FMN oxidoreductase. Successful reconstitution of the oxidative dehalogenase reaction in vitro, which consists of HcbA1, HcbA3, FMN, and NADH, suggesting that HcbA3 may also be the partner reductase component for HcbA1 in Nocardioides sp. PD653. The optimal molar ratio of HcbA1 and HcbA3 is 7:1; Nocardioides sp. PD653 [Ito 2020]
- activity with FAD and NADPH is 0.5% of the activity with FMNH2 and NAD+; Vibrio harveyi [Duane 1975]
- analysis of mode of transfer of FMNH- between enzyme LuxG from Photobacterium leiognathi TH1 and enzyme complexes LuxAB from both Photobacterium leiognathi TH1 and Vibrio campbellii, PlLuxAB and VcLuxAB, respectively, using single-mixing and double-mixing stopped-flow spectrophotometry. The oxygenase component of p-hydroxyphenylacetate hydroxylase (C2) from Acinetobacter baumannii, which has no structural similarity to LuxAB, is used to measure the kinetics of release of FMNH- from LuxG. With all FMNH- acceptors used (C2, PlLuxAB, and VcLuxAB), the kinetics of FMN reduction on LuxG are the same. The kinetics of the overall reactions and the individual rate constants correlate well with a free diffusion model for the transfer of FMNH- from LuxG to either LuxAB; Photobacterium leiognathi, Photobacterium leiognathi TH1 [Tinikul 2013]
- establishment of a coupled pure enzyme bioluminescent system and usage for quantitative detection, method evaluation; Photobacterium leiognathi, Photobacterium leiognathi YL [Xuan 2020]
- FAD + NADH + H+ -> FADH2 + NAD+ (FMN and FAD are both substrates for the reductase. FMN is the favored substrate with a 2fold-higher rate constant and affinity that is about 5times higher compared to that of FAD. With regard to electron donors, only NADH is effective whereas NADPH at a similar concentration acts as a very poor cosubstrate); Pseudomonas putida, Pseudomonas putida ATCC 17453 [Iwaki 2013]
- FAD + NADH + H+ -> FADH2 + NAD+ (activity is 75% of that with FMN); Vibrio harveyi [Jablonski 1977]
- FAD + NADH + H+ -> FADH2 + NAD+ (activity with FADH2 and NAD+ is 5% of the activity with FMNH2 and NAD+); Vibrio harveyi [Duane 1975]
- FMN + NADH + H+ -> FMNH2 + NAD+; Vibrio harveyi, Vibrio harveyi No. 392, Aminobacter aminovorans, Aminobacter aminovorans ATCC 29600 [Jablonski 1977, Uetz 1992]
- FMN + NADH + H+ -> FMNH2 + NAD+ (FMN and FAD are both substrates for the reductase. FMN is the favored substrate with a 2fold-higher rate constant and affinity that is about 5times higher compared to that of FAD. With regard to electron donors, only NADH is effective whereas NADPH at a similar concentration acts as a very poor cosubstrate); Pseudomonas putida, Pseudomonas putida ATCC 17453 [Iwaki 2013]
- FMN + NADH + H+ -> FMNH2 + NAD+ (FMN is obtained by conversion of FAD to FMN using snake venom from Crotalus adamanteus); Photobacterium leiognathi, Photobacterium leiognathi TH1 [Tinikul 2013]
- FMN + NADH + H+ -> FMNH2 + NAD+ (activity with NADP+ and FMNH2 is only 10% of the activity with FMNH2 and NAD+); Vibrio harveyi [Duane 1975]
- FMN + NADH + H+ -> FMNH2 + NAD+ (the NADH specific FMN reductase does dehydrogenate NADPH with a maximal velocity one-tenth of that for NADH); Vibrio harveyi [Jablonski 1977]
- FMN + NADH + H+ -> FMNH2 + NAD+ (the affinity of the NADH-specific reductase is about 60 times greater for NADH than for NADPH); Vibrio harveyi [Gerlo 1975]
- FMN + NADPH + H+ -> FMNH2 + NADP+ (activity with NADP+ and FMNH2 is only 10% of the activity with FMNH2 and NAD+); Vibrio harveyi [Duane 1975]
- FMN + NADPH + H+ -> FMNH2 + NADP+ (the NADH specific FMN reductase does dehydrogenate NADPH with a maximal velocity one-tenth of that for NADH); Vibrio harveyi [Jablonski 1977]

Cofactors:
- NAD+; Aliivibrio fischeri, Rhodococcus erythropolis [Bezrukikh 2014, Sousa 2016]
- NADH; Aliivibrio fischeri, Photobacterium leiognathi, Rhodococcus erythropolis, Nocardioides sp. PD653 [Bezrukikh 2014, Tinikul 2013, Sousa 2016, Ferreira 2017, Ito 2020, Xuan 2020]
- NADH (activity with NADPH and FMNH2 is only 10% of the activity with FMNH2 and NAD+); Vibrio harveyi [Duane 1975]
- NADH (dependent on); Rhodococcus erythropolis [Kamali 2010]
- NADH (the affinity of the NADH-specific reductase is about 60 times greater for NADH than for NADPH); Vibrio harveyi [Gerlo 1975]
- NADPH (activity with NADPH and FMNH2 is only 10% of the activity with FMNH2 and NAD+); Vibrio harveyi [Duane 1975]
- NADPH (the NADH specific FMN reductase does does dehydrogenate NADPH with a maximal velocity one-tenth of that for NADH); Vibrio harveyi [Jablonski 1977]

Inhibitors (-):
- no inhibition by 0.01 mM 2,4-dinitrophenol, 0.2 mM dicoumarol, 0.1 mM rotenone; Vibrio harveyi [Duane 1975]
- no inhibition by: 0.000325 M dicoumarol, 10 mM KCN, 1% Triton X-100; Vibrio harveyi [Jablonski 1977]
- 1,10-phenanthroline (0.005 M, 52% inhibition); Vibrio harveyi [Jablonski 1977]
- 5,5'-dithiobis(2-nitrobenzoic acid) (0.001 M, 38% inhibition); Vibrio harveyi [Jablonski 1977]
- AMP (0.01 M, 36% inhibition); Vibrio harveyi [Jablonski 1977]
- antimycin A (0.05 mM, 50% inhibition); Vibrio harveyi [Duane 1975]
- N-ethylmaleimide (0.001 M, 38% inhibition); Vibrio harveyi [Jablonski 1977]
- NAD+ (competitive enzyme inhibitor); Pseudomonas putida [Iwaki 2013]
- p-hydroxymercuribenzoate (0.001 M, 49% inhibition); Vibrio harveyi [Jablonski 1977]
- rotenone (0.0004 M, 20% inhibition); Vibrio harveyi [Jablonski 1977]

Ki:
- 40 mM for NAD+ (pH 7.5, 25°C); Pseudomonas putida [Iwaki 2013]

KM:
- Gibbs activation and reaction free energies obtained for the hydride transfer by wild-type enzyme; Rhodococcus erythropolis [Ferreira 2017]
- steady-state kinetic analysis, the initial rates of NADH oxidation follow typical Michaelis-Menten kinetics, and Lineweaver-Burk plots show parallel patterns for a ping-pong mechanism; Nocardioides sp. PD653 [Ito 2020]
- the kinetics of binding of FMNH- to PlLuxAB and VcLuxAB and the subsequent reactions with oxygen are the same with either free FMNH- or FMNH- generated in situ by LuxG. No complexes between LuxG and the various species are necessary to transfer FMNH- to the acceptors. Single-mixing and double-mixing stopped-flow spectrophotometry. Anaerobic transient reaction kinetic analysis, overview; Photobacterium leiognathi [Tinikul 2013]
- 0.001 mM for FMN (pH 5.6, 23°C, spectrometric assay); Vibrio harveyi [Jablonski 1977]
- 0.001 mM for FMN (pH 8.5, 23°C, spectrometric assay); Vibrio harveyi [Jablonski 1977]
- 0.0011 mM for FMN (pH 6.8, 23°C); Vibrio harveyi [Gerlo 1975]
- 0.0013 mM for FMN (pH 7.8, 25°C); Aminobacter aminovorans [Uetz 1992]
- 0.0036 mM for FMN (pH 7.5, 25°C); Pseudomonas putida [Iwaki 2013]
- 0.00443 mM for FMN (recombinant enzyme HcbA3, pH 7.5, 20°C); Nocardioides sp. PD653 [Ito 2020]
- 0.012 mM for NADH (pH 8.5, 23°C, spectrometric assay); Vibrio harveyi [Jablonski 1977]
- 0.019 mM for FAD (pH 7.5, 25°C); Pseudomonas putida [Iwaki 2013]
- 0.032 mM for NADH (pH 7.5, 25°C); Pseudomonas putida [Iwaki 2013]
- 0.047 mM for NADH (pH 5.6, 23°C, spectrometric assay); Vibrio harveyi [Jablonski 1977]
- 0.0475 mM for NADH (pH 7.0, 23°C); Vibrio harveyi [Jablonski 1977]
- 0.05166 mM for NADH (recombinant enzyme HcbA3, pH 7.5, 20°C); Nocardioides sp. PD653 [Ito 2020]
- 0.25 mM for NADH (pH 7.8, 25°C); Aminobacter aminovorans [Uetz 1992]

kcat:
- LuxG releases FMNH- with a rate constant of 4.5-6/s. The anaerobic reaction of LuxG with NADH involves half-sites reactivity, with the first flavin being reduced at a rate of 68/s and the second at a rate of 2.8/s; Photobacterium leiognathi [Tinikul 2013]
- 128 s-1 for FAD (pH 7.5, 25°C); Pseudomonas putida [Iwaki 2013]
- 15.5 s-1 for NADPH (pH 7.0, 23°C); Vibrio harveyi [Jablonski 1977]
- 283 s-1 for FMN (pH 7.5, 25°C); Pseudomonas putida [Iwaki 2013]
- 66.74 s-1 for FMN (recombinant enzyme HcbA3, pH 7.5, 20°C); Nocardioides sp. PD653 [Ito 2020]
- 66.74 s-1 for NADH (recombinant enzyme HcbA3, pH 7.5, 20°C); Nocardioides sp. PD653 [Ito 2020]

kcat/KM:
- 1291.9 mM-1 s-1 for NADH (recombinant enzyme HcbA3, pH 7.5, 20°C); Nocardioides sp. PD653 [Ito 2020]
- 15065.5 mM-1 s-1 for FMN (recombinant enzyme HcbA3, pH 7.5, 20°C); Nocardioides sp. PD653 [Ito 2020]
- 6700 mM-1 s-1 for FAD (pH 7.5, 25°C); Pseudomonas putida [Iwaki 2013]
- 7900 mM-1 s-1 for FMN (pH 7.5, 25°C); Pseudomonas putida [Iwaki 2013]

Specific activity:
- purity was too low to permit estimation of specific activity; Vibrio harveyi [Duane 1975]
- 2.05 µmol/min/mg (pH 6.8, 23°C); Vibrio harveyi [Gerlo 1975]
- 31 µmol/min/mg (pH 7.0, 23°C); Vibrio harveyi [Jablonski 1977]

Function:
- critical role of the residue in position 62 (threonine) of the DszD sequence in the enzymatic activity. This residue is located near the N5 atom of the isoalloxazine ring of FMN. Structure modelling of wild-type and mutants using quantum mechanics/molecular mechanics (QM/MM) method, and active site as well as substrate binding structure analysis, overview; Rhodococcus erythropolis [Ferreira 2017]
- the enzyme structure of DszD enzyme from Rhodococcus erythropolis strain IGTS8 complexed with both NADH and FMN is modeled using the crystal structure of the homologous enzyme 4-hydroxyphenylacetate hydroxylase component C of Sulfolobus tokodaii strain 7, HpaCst, PDB ID 2D37, with a resolution of 1.7 A; Rhodococcus erythropolis [Sousa 2016]
- evolution (phylogenetic analysis demonstrats that Photobacterium leiognathi strain YL LuxG has a rather distant evolutionary relationship with Frase I of Aliivibrio fischeri and Frp of Vibrio harveyi, but a close evolutionary relationship with Fre from Escherichia coli, which are all enzymes related to oxidoreductases. Changes in the functionally conserved sites contribute to the functional divergence of LuxG and Fre. Bioinformatics analysis of LuxG sequences in bacteria, overview. Structure comparisons); Photobacterium leiognathi [Xuan 2020]
- malfunction (mutation of the critical residue Thr62, T62N and T62A, show a 5 and 7fold increase in catalytic rate, respectively); Rhodococcus erythropolis [Ferreira 2017]
- metabolism (the enzyme is involved in the degradation of (-)-camphor); Pseudomonas putida [Iwaki 2013]
- physiological function (DszD from Rhodococcus erythropolis is a NADH-FMN oxidoreductase responsible for supplying FMNH2 to DszA and DszC in the biodesulfurization process of crude oil, the 4S pathway. The rate-limiting step of the reduction of FMN to FMNH2 is a process catalysed by DszD and known to play an important role in the reaction energy profile); Rhodococcus erythropolis [Ferreira 2017]
- physiological function (LuxG supplies reduced flavin mononucleotide (FMN) for bacterial luminescence by catalyzing the oxidation of nicotinamide adenine dinucleotide hydrogen (NADH)); Photobacterium leiognathi [Xuan 2020]
- physiological function (NADH:FMN-oxidoreductase-luciferase is the coupled enzyme system of luminous bacteria used for bioluminescence); Aliivibrio fischeri [Bezrukikh 2014]
- physiological function (Nocardioides sp. PD653 genes hcbA1, hcbA2, and hcbA3 encode enzymes that catalyze the oxidative dehalogenation of hexachlorobenzene (HCB), which is one of the most recalcitrant persistent organic pollutants (POPs). HcbA3 shows the highest affinity for FMN. HcbA3 may be the partner reductase component for HcbA1 in Nocardioides sp. PD653); Nocardioides sp. PD653 [Ito 2020]
- physiological function (Rhodococcus erythropolis strain IGTS8 metabolizes organic sulfur compounds through a mechanism known as 4S pathway, which involves four enzymes, DszA, DszB, DszC, and DszD. NADH-FMN oxidoreductase DszD occupies a central place on the 4S pathway by catalyzing the formation of the FMNH2 that is used by the two monooxynases in the cycle, DszA and DszC); Rhodococcus erythropolis [Sousa 2016]
- physiological function (bacterial luciferase (LuxAB) is a two-component flavin mononucleotide (FMN)-dependent monooxygenase that catalyzes the oxidation of reduced FMN (FMNH-) and a long-chain aliphatic aldehyde by molecular oxygen to generate oxidized FMN, the corresponding aliphatic carboxylic acid, and concomitant emission of light. The LuxAB reaction requires a flavin reductase to generate FMNH- to serve as a luciferin in its reaction. FMNH- is unstable and can react with oxygen to generate H2O2. Enzyme LuxG, as a NADH:FMN oxidoreductase, supplies FMNH2 to luciferase in vivo. No complexes between LuxG and the various species are necessary to transfer FMNH- to the acceptors. Functional role of LuxG as an in vivo reductase in the luminous bacteria, overview); Photobacterium leiognathi [Tinikul 2013]

Source tissue:
- commercial preparation (lyophilized enzyme); Aliivibrio fischeri [Bezrukikh 2014]

Variants:
- design of a stable immobilizing reagent for bioluminescent analysis using luciferase, EC 1.14.14., from a recombinant Escherichia coli strain and NADH:FMN-oxidoreductase, EC 1.5.1.42. Natural polymers, gelatin and starch, are used to create a viscous, structured microenvironment for the NADH:FMN-oxidoreductase-luciferase system. Evaluation of the stability of the coupled enzyme system, overview. Both gelatin and starch have a stabilizing effect on the enzymes, the enzymes' activity is increased 2fold in the presence of 1% and 5% of gelatin at 20°C and 25°C, respectively. The acceptable pH range of the coupled enzyme system expands into the alkaline region and becomes 6.8-8.1. Stabilization at low ionic strength (0.01-0.06 mol/l) is observed, thermal inactivation rate constants of the enzymes at 25-43°C are unchanged; Aliivibrio fischeri [Bezrukikh 2014]
- establishment of a coupled pure enzyme bioluminescent system and usage for NADH detection; Photobacterium leiognathi [Xuan 2020]
- replacement of the wild-type spectator residue of the rate-limiting step of the reduction of FMN to FMNH2 catalysed by DszD and known to play an important role in the reaction energy profile. As replacements, all the naturally occurring amino acids are used, one at a time, using computational methodologies, determination of mutant activities, application of quantum mechanics/molecular mechanics (QM/MM) methods within an ONIOM scheme; Rhodococcus erythropolis [Ferreira 2017]
- the role played by the critical active site residue threonine residue is analyzed using mutant having an asparagine or alanine substitution at this position. The mutants show that having an alanine residue at this position lowers the activation barrier for this reaction, increasing the reaction rate; Rhodococcus erythropolis [Sousa 2016]
- N33A (site-directed mutagenesis, Gibbs activation and reaction free energies obtained for the hydride transfer compared to wild-type); Rhodococcus erythropolis [Ferreira 2017]
- N33C (site-directed mutagenesis, Gibbs activation and reaction free energies obtained for the hydride transfer compared to wild-type); Rhodococcus erythropolis [Ferreira 2017]
- N33D (site-directed mutagenesis, Gibbs activation and reaction free energies obtained for the hydride transfer compared to wild-type); Rhodococcus erythropolis [Ferreira 2017]
- N33E (site-directed mutagenesis, Gibbs activation and reaction free energies obtained for the hydride transfer compared to wild-type); Rhodococcus erythropolis [Ferreira 2017]
- N33F (site-directed mutagenesis, Gibbs activation and reaction free energies obtained for the hydride transfer compared to wild-type); Rhodococcus erythropolis [Ferreira 2017]
- N33G (site-directed mutagenesis, Gibbs activation and reaction free energies obtained for the hydride transfer compared to wild-type); Rhodococcus erythropolis [Ferreira 2017]
- N33HID (site-directed mutagenesis, Gibbs activation and reaction free energies obtained for the hydride transfer compared to wild-type); Rhodococcus erythropolis [Ferreira 2017]
- N33HIE (site-directed mutagenesis, Gibbs activation and reaction free energies obtained for the hydride transfer compared to wild-type); Rhodococcus erythropolis [Ferreira 2017]
- N33HIP (site-directed mutagenesis, Gibbs activation and reaction free energies obtained for the hydride transfer compared to wild-type); Rhodococcus erythropolis [Ferreira 2017]
- N33I (site-directed mutagenesis, Gibbs activation and reaction free energies obtained for the hydride transfer compared to wild-type); Rhodococcus erythropolis [Ferreira 2017]
- N33K (site-directed mutagenesis, Gibbs activation and reaction free energies obtained for the hydride transfer compared to wild-type); Rhodococcus erythropolis [Ferreira 2017]
- N33L (site-directed mutagenesis, Gibbs activation and reaction free energies obtained for the hydride transfer compared to wild-type); Rhodococcus erythropolis [Ferreira 2017]
- N33M (site-directed mutagenesis, Gibbs activation and reaction free energies obtained for the hydride transfer compared to wild-type); Rhodococcus erythropolis [Ferreira 2017]
- N33Q (site-directed mutagenesis, Gibbs activation and reaction free energies obtained for the hydride transfer compared to wild-type); Rhodococcus erythropolis [Ferreira 2017]
- N33R (site-directed mutagenesis, Gibbs activation and reaction free energies obtained for the hydride transfer compared to wild-type); Rhodococcus erythropolis [Ferreira 2017]
- N33S (site-directed mutagenesis, Gibbs activation and reaction free energies obtained for the hydride transfer compared to wild-type); Rhodococcus erythropolis [Ferreira 2017]
- N33T (site-directed mutagenesis, Gibbs activation and reaction free energies obtained for the hydride transfer compared to wild-type); Rhodococcus erythropolis [Ferreira 2017]
- N33V (site-directed mutagenesis, Gibbs activation and reaction free energies obtained for the hydride transfer compared to wild-type); Rhodococcus erythropolis [Ferreira 2017]
- N33W (site-directed mutagenesis, Gibbs activation and reaction free energies obtained for the hydride transfer compared to wild-type); Rhodococcus erythropolis [Ferreira 2017]
- N33Y (site-directed mutagenesis, Gibbs activation and reaction free energies obtained for the hydride transfer compared to wild-type); Rhodococcus erythropolis [Ferreira 2017]
- T62A (site-directed mutagenesis, the mutant shows 7fold increased activity compared to wild-type); Rhodococcus erythropolis [Ferreira 2017]
- T62A (the mutant shows 7fold increase in activity compared to the wild type enzyme); Rhodococcus erythropolis [Kamali 2010]
- T62N (site-directed mutagenesis, the mutant shows 5fold increased activity compared to wild-type); Rhodococcus erythropolis [Ferreira 2017]
- T62N (the mutant shows 5fold increase in activity compared to the wild type enzyme); Rhodococcus erythropolis [Kamali 2010]

Subunits:
- x * 22000, SDS-PAGE; Rhodococcus erythropolis [Kamali 2010]
- x * 26000, recombinant His-tagged enzyme, SDS-PAGE; Photobacterium leiognathi [Xuan 2020]
- x * 26483, calculated from sequence; Vibrio harveyi [Izumoto 1994]
- homodimer; Photobacterium leiognathi [Tinikul 2013]
- homodimer (2 * 18000, SDS-PAGE); Pseudomonas putida [Iwaki 2013]

Molecular weight:
- 19000 Da (gel filtration); Vibrio harveyi [Gerlo 1975]
- 22000 Da (x * 22000, SDS-PAGE); Rhodococcus erythropolis [Kamali 2010]
- 23000 Da (gel filtration); Vibrio harveyi [Duane 1975]
- 26483 Da (x * 26483, calculated from sequence); Vibrio harveyi [Izumoto 1994]
- 30000 Da (gel filtration); Vibrio harveyi [Jablonski 1977]
- 31000 Da (sucrose density gradient centrifugation); Vibrio harveyi [Gerlo 1975]
- 37200 Da (gel filtration); Pseudomonas putida [Iwaki 2013]

pH optimum:
- 5-6.5 (in piperazine-HCl and phosphate buffer); Pseudomonas putida [Iwaki 2013]
- 5.5; Vibrio harveyi [Jablonski 1977]
- 6.8 (assay at); Vibrio harveyi [Gerlo 1975]
- 6.8 (free enzyme); Aliivibrio fischeri [Bezrukikh 2014]
- 7 (assay at); Vibrio harveyi [Jablonski 1977, Duane 1975]
- 7-8 (assay at); Photobacterium leiognathi [Tinikul 2013]
- 7.2 (gelatin-immobilized enzyme); Aliivibrio fischeri [Bezrukikh 2014]
- 7.5 (Tris/HCl buffer); Pseudomonas putida [Iwaki 2013]
- 7.5 (recombinant His-tagged enzyme); Nocardioides sp. PD653 [Ito 2020]
- 7.8 (assay at); Aminobacter aminovorans [Uetz 1992]
- 8 (recombinant His-tagged enzyme); Photobacterium leiognathi [Xuan 2020]
- 8.5; Vibrio harveyi [Duane 1975]

pH range:
- 5-10 (bimodal, pH 5: 90% of maximal activity, pH 6.5: about 50% of maximal activity, pH 10: about 70% of maximal activity); Vibrio harveyi [Duane 1975]
- 5-8.6 (the pH curve is bimodal, with maximal activity exhibited at pH 8.6, a minimum at pH 6.0. and a second maximum at pH 5.0); Vibrio harveyi [Jablonski 1977]
- 6.8-8.1 (over 50% of maximal activity within this range); Aliivibrio fischeri [Bezrukikh 2014]
- 7-8.6 (at pH 7.0, 7.2, and 8.0, the enzyme activity levels in 100 mM phosphate buffer are approx. 50.2, 88.1, and 81.1%, respectively, relative to that at pH 7.5. HcbA3C-His shows the highest flavin reductase activity in 60 mM KPi buffer); Nocardioides sp. PD653 [Ito 2020]

Temperature optimum:
- stopped-flow kinetic experiments are performed at 4°C; Photobacterium leiognathi [Tinikul 2013]
- 20 °C (assay at); Vibrio harveyi, Nocardioides sp. PD653 [Duane 1975, Ito 2020]
- 20 °C (enzyme immobilized in 1% of gelatin); Aliivibrio fischeri [Bezrukikh 2014]
- 23 °C (assay at); Vibrio harveyi [Gerlo 1975, Jablonski 1977]
- 25 °C (assay at); Aminobacter aminovorans [Uetz 1992]
- 25 °C (enzyme immobilized in 5% of gelatin); Aliivibrio fischeri [Bezrukikh 2014]
- 30-35 °C; Pseudomonas putida [Iwaki 2013]
- 40 °C (recombinant His-tagged enzyme); Photobacterium leiognathi [Xuan 2020]

pI:
- 6 (recombinant His-tagged enzyme, isoelectric focusing); Photobacterium leiognathi [Xuan 2020]

Thermal stability:
- 10-43 °C (effective rate constants of the first and second thermal inactivation stages of coupled enzymes NADH:FMN-oxidoreductase and luciferase in the presence of 1% gelatin, 5% gelatin, or buffer solution (control) at different temperatures, overview); Aliivibrio fischeri [Bezrukikh 2014]
- 25 °C (the enzyme irreversibly unfolds with a half-life of about 80 min); Pseudomonas putida [Iwaki 2013]
- 30-35 °C (the half-life of the enzyme is 5 to 20 min); Pseudomonas putida [Iwaki 2013]
- 55 °C (5 min, 60% loss of activity); Vibrio harveyi [Gerlo 1975]

Stability:
- immobilization in starch and gelatin gels increases the stability of of the enzme to the effects of external conditions; Aliivibrio fischeri [Bezrukikh 2014]

Storage:
- -20°C, considerable loss of activity of reductase preparations; Vibrio harveyi [Gerlo 1975]
- -70°C, in presence of 2 mM dithiothreitol, stable over several months; Aminobacter aminovorans [Uetz 1992]
- 4°C, considerable loss of activity of reductase preparations; Vibrio harveyi [Gerlo 1975]
- 4°C, stable over several days; Pseudomonas putida [Iwaki 2013]

Cloning:
- expressed in Escherichia coli BL21(DE3)pLysS cells; Rhodococcus erythropolis [Kamali 2010]
- gene hcbA3, recombinant expression of C-terminally His-tagged enzyme in Rhodococcus erythropolis, subcloning in Escherichia coli strain DH5alpha; Nocardioides sp. PD653 [Ito 2020]
- gene luxG encoding LuxG, the flavin reductase, is encoded in the same operon as its counterpart LuxAB; Photobacterium leiognathi [Tinikul 2013]
- gene luxG, phylogenetic analysis, cloning and recombinant overexpression of His-tagged enzyme in Escherichia coli strain BL21(DE3); Photobacterium leiognathi [Xuan 2020]
- to enable functional assessment of the two-component monooxygenase system in Baeyer-Villiger oxidations, recombinant plasmids expressing Fred (FMN reductase (NADH)) in tandem with the respective 2,5-diketocamphane- and 3,6-diketocamphane 1,2-monooxygenase-encoding genes in Escherichia coli are constructed; Pseudomonas putida [Iwaki 2013]

Purification:
- recombinant C-terminally His-tagged enzyme from Rhodococcus erythropolis by metal affinity chromatography; Nocardioides sp. PD653 [Ito 2020]
- recombinant His-tagged enzyme from Escherichia coli strain BL21(DE3) by nickel affinity chromatography; Photobacterium leiognathi [Xuan 2020]

Application:
- analysis (Photobacterium leiognathi Lux G might contribute to the development of a NADH detection kit); Photobacterium leiognathi [Xuan 2020]

Names used:
- DszD; Rhodococcus erythropolis [Kamali 2010, Sousa 2016, Ferreira 2017]
- flavin reductase; Pseudomonas putida, Photobacterium leiognathi [Iwaki 2013, Xuan 2020]
- Fred; Pseudomonas putida [Iwaki 2013]
- HcbA3; Nocardioides sp. PD653 [Ito 2020]
- hexachlorobenzene oxidative dehalogenase system reductase component (UniProt); Nocardioides sp. PD653 [Ito 2020]
- LuxG; Photobacterium leiognathi [Tinikul 2013, Xuan 2020]
- LuxG oxidoreductase; Photobacterium leiognathi [Tinikul 2013]
- NADH specific FMN reductase; Vibrio harveyi [Jablonski 1977]
- NADH-FMN oxidoreductase; Rhodococcus erythropolis [Kamali 2010, Sousa 2016, Ferreira 2017]
- NADH:flavin oxidoreductase; Photobacterium leiognathi [Xuan 2020]
- NADH:FMN oxidoreductase; Vibrio harveyi, Photobacterium leiognathi, Nocardioides sp. PD653 [Jablonski 1977, Tinikul 2013, Ito 2020]
- NADH:FMN oxidoreductase (flavin reductase); Vibrio harveyi [Duane 1975]
- NADH:FMN-oxidoreductase; Aliivibrio fischeri [Bezrukikh 2014]

References:
[Gerlo 1975] Gerlo, E.; Charlier, J. Identification of NADH-specific and NADPH-specific FMN reductases in Beneckea harveyi (1975), Eur. J. Biochem., 57, 461-467.
[Jablonski 1977] Jablonski, E.; DeLuca, M. Purification and properties of the NADH and NADPH specific FMN oxidoreductases from Beneckea harveyi (1977), Biochemistry, 16, 2932-2936.
[Izumoto 1994] Izumoto, Y.; Mori, T.; Yamamoto, K. Cloning and nucleotide sequence of the gene for NADH:FMN oxidoreductase from Vibrio harveyi (1994), Biochim. Biophys. Acta, 1185, 243-246.
[Uetz 1992] Uetz, T.; Schneider, R.; Snozzi, M.; Egli, T. Purification and characterization of a two-component monooxygenase that hydroxylates nitrilotriacetate from "Chelatobacter" strain ATCC 29600 (1992), J. Bacteriol., 174, 1179-1188.
[Duane 1975] Duane, W.; Hastings, J.W. Flavin mononucleotide reductase of luminous bacteria (1975), Mol. Cell. Biochem., 6, 53-64.
[Kamali 2010] Kamali, N.; Tavallaie, M.; Bambai, B.; Karkhane, A.A.; Miri, M. Site-directed mutagenesis enhances the activity of NADH-FMN oxidoreductase (DszD) activity of Rhodococcus erythropolis (2010), Biotechnol. Lett., 32, 921-927.
[Bezrukikh 2014] Bezrukikh, A.; Esimbekova, E.; Nemtseva, E.; Kratasyuk, V.; Shimomura, O. Gelatin and starch as stabilizers of the coupled enzyme system of luminous bacteria NADH FMN-oxidoreductase-luciferase (2014), Anal. Bioanal. Chem., 406, 5743-5747 .
[Tinikul 2013] Tinikul, R.; Pitsawong, W.; Sucharitakul, J.; Nijvipakul, S.; Ballou, D.P.; Chaiyen, P. The transfer of reduced flavin mononucleotide from LuxG oxidoreductase to luciferase occurs via free diffusion (2013), Biochemistry, 52, 6834-6843 .
[Sousa 2016] Sousa, S.F.; Sousa, J.F.; Barbosa, A.C.; Ferreira, C.E.; Neves, R.P.; Ribeiro, A.J.; Fernandes, P.A.; Ramos, M.J. Improving the biodesulfurization of crude oil and derivatives a QM/MM investigation of the catalytic mechanism of NADH-FMN oxidoreductase (DszD) (2016), J. Phys. Chem. A, 120, 5300-5306 .
[Iwaki 2013] Iwaki, H.; Grosse, S.; Bergeron, H.; Leisch, H.; Morley, K.; Hasegawa, Y.; Lau, P.C. Camphor pathway redux functional recombinant expression of 2,5- and 3,6-diketocamphane monooxygenases of Pseudomonas putida ATCC 17453 with their cognate flavin reductase catalyzing Baeyer-Villiger reactions (2013), Appl. Environ. Microbiol., 79, 3282-3293 .
[Ferreira 2017] Ferreira, P.; Sousa, S.F.; Fernandes, P.A.; Ramos, M.J. Improving the catalytic power of the DszD enzyme for the biodesulfurization of crude oil and derivatives (2017), Chemistry, 23, 17231-17241 .
[Ito 2020] Ito, K.; Takagi, K.; Kataoka, R.; Kiyota, H. Biochemical characterization of NADH FMN oxidoreductase HcbA3 from Nocardioides sp. PD653 in catalyzing aerobic HCB dechlorination (2020), J. Pestic. Sci., 45, 125-131 .
[Xuan 2020] Xuan, G.; Xiao, Q.; Wang, J.; Lin, H. Cloning and expression of the flavin reductase LuxG from Photobacterium leiognathi YL and its improvement for NADH detection (2020), Photochem. Photobiol. Sci., 19, 274-280 .